Anaphase-promoting complex
Organism: Caenorhabditis elegans
Complex Portal accession: CPX-3382
Also called: APC/C; Anaphase Promoting Complex; APC; Cyclosome

APC, a key regulator of cell cycle progression, is a conserved E3 ubiqutin ligase which facilitates multiubiqutination of cell cycle proteins, including cyclins, so marking them for proteasomal destruction. Generally believed that APC acts as a scaffold that brings E2 enzymes and substrates into close proximity. APC activity is required for metaphase-anaphase transition, mitotic exit, G1 phase and DNA replication. Acts by mediating the ubiquitination and subsequent degradation of target proteins. Has a developmental role in early embryogenesis and the metaphase to anaphase transition in oocyte and spermatocyte meiosis and mitosis in germ cells. Required for embryonic anterior-posterior axis formation. Involved in regulating GABA neurotransmitter release at neuromuscular junctions in GABA motor neurons. In particular, targets the inactive phosphatase egg-3, a component of the Egg-3/4/5 MBK-2 complex (CPX-3381), which is involved in oocyte-to-zygote transition, for degradation by the proteasome during meiotic divisions.

Gene Ontology: anaphase-promoting complex-dependent catabolic process (GO:0031145); regulation of meiotic cell cycle (GO:0051445); regulation of mitotic cell cycle (GO:0007346); ubiquitin-protein transferase activity (GO:0004842); anaphase-promoting complex (GO:0005680)

Components:
1. UniProt EBI-16851340
2. cdc-26 (Anaphase-promoting complex subunit CDC26, UniProt G4RT11)
3. emb-27 (Cell division cycle protein 16 homolog, UniProt G5EG38)
4. apc-10 (Anaphase-promoting complex subunit 10, UniProt H2L2B8)
5. sam-4 (UniProt O01902)
6. apc-1 (Anaphase-promoting complex subunit 1, UniProt O18191)
7. emb-30 (Abnormal embryogenesis protein 30, UniProt P34441)
8. apc-2 (Anaphase-promoting complex subunit 2, UniProt P34514)
9. emb-1 (Anaphase-promoting complex subunit emb-1, UniProt Q09410)
10. mat-3 (Cell division cycle protein 23 homolog, UniProt Q19294)
11. apc-11 (Anaphase-promoting complex subunit 11, UniProt Q20052)
12. gfi-3 (Protein gfi-3, UniProt Q93903)
13. such-1 (Suppressor of spindle checkpoint defect 1, UniProt Q95Q00)
14. mat-1 (Cell division cycle protein 27 homolog, UniProt Q9N593)

EC: 6.3.2.19
Evidence: biological system reconstruction evidence based on inference from background scientific knowledge used in manual assertion (ECO:0005547)
References: PMID 21775471, PMID 11134076, PMID 24321454, PMID 17869113, PMID 11861581